Reaction: dolichyl phosphate (MNXM1107957) + G00007 (MNXM726491) = dolichyl beta-D-mannosyl phosphate (MNXM733595) + G10597 (MNXM9273)
Not balanced or not checked.
Compounds:
- dolichyl phosphate (MNXM1107957; chebi:16214), C25H45O4P, charge 0, SMILES CC(C)=CCC/C(C)=C/CC/C(C)=C/CC/C(C)=C\CCC(C)CCOP(=O)(O)O
- G00007 (MNXM726491; keggG:G00007)
- dolichyl beta-D-mannosyl phosphate (MNXM733595; chebi:17624), C31H55O9P, charge 0, SMILES CC(C)=CCC/C(C)=C/CC/C(C)=C/CC/C(C)=C\CCC(C)CCOP(=O)(O)O[C@@H]1O[C@H](CO)[C@@H](O)[C@H](O)[C@@H]1O
- G10597 (MNXM9273; keggG:G10597)

The same reaction in each source database:
- KEGG: Dolichyl phosphate D-mannose + G10597 <=> Dolichyl phosphate + G00007

Names: dolichyl-P-Man:Man8GlcNAc2-PP-dolichol alpha-1,2-mannosyltransferase
EC numbers: 2.4.1.261 (dolichyl-P-Man:Man8GlcNAc2-PP-dolichol alpha-1,2-mannosyltransferase)
Source identifiers: KEGG R06261
MetaNetX MNXR110095
